Epinephrine
Organism: Homo sapiens

Receptors in cell-cell communication lists:
1. ADRA1A (Alpha-1A adrenergic receptor): listed by MEBOCOST, MetaLinksDB; metabolite receptor; metabolite activation
2. ADRA1B (Alpha-1B adrenergic receptor): listed by MEBOCOST, MetaLinksDB; metabolite receptor; metabolite activation
3. ADRA1D (Alpha-1D adrenergic receptor): listed by MEBOCOST, MetaLinksDB; metabolite receptor; metabolite activation
4. ADRA2A (Alpha-2A adrenergic receptor): listed by MEBOCOST, MetaLinksDB; metabolite receptor; metabolite activation
5. ADRA2B (Alpha-2B adrenergic receptor): listed by MEBOCOST, MetaLinksDB; metabolite receptor; metabolite activation
6. ADRA2C (Alpha-2C adrenergic receptor): listed by MEBOCOST, MetaLinksDB; metabolite receptor; metabolite activation
7. ADRB1 (Beta-1 adrenergic receptor): listed by MEBOCOST, MetaLinksDB; metabolite receptor; metabolite activation
8. ADRB2 (Beta-2 adrenergic receptor): listed by MEBOCOST, MetaLinksDB; metabolite receptor; metabolite activation
9. ADRB3 (Beta-3 adrenergic receptor): listed by MEBOCOST, MetaLinksDB; metabolite receptor; metabolite activation
10. ADORA1 (Adenosine receptor A1): listed by MetaLinksDB; metabolite activation
11. DRD1 (Dopamine receptor D1): listed by MetaLinksDB; metabolite activation
12. DRD2 (Dopamine receptor D2): listed by MetaLinksDB; metabolite activation
13. DRD3 (Dopamine receptor D3): listed by MetaLinksDB; metabolite activation
14. DRD4 (Dopamine receptor D4): listed by MetaLinksDB; metabolite activation
15. DRD5 (Dopamine receptor D5): listed by MetaLinksDB; metabolite activation
16. SLC6A3 (Sodium-dependent dopamine transporter): listed by MetaLinksDB; metabolite activation